xanthommatin biosynthesis (MetaCyc pathway; reactions matched in BKMS-react)

- xanthommatin reductase (EC 1.3.1.41): 5,12-dihydroxanthommatin + NAD+ = xanthommatin + NADH + H+
   note: natural substrates
   ids: KEGG R03787; MetaCyc XANTHOMMATIN-REDUCTASE-RXN; BRENDA BR36823
- peroxidase (EC 1.11.1.7) [Homo sapiens EPX, LPO; Mus musculus Epx, Lpo; Arabidopsis thaliana PER10, PER11, PER12, PER13, PER14, PER15, PER16, PER17, PER18, PER19, PER1, PER20]: 3-hydroxy-L-kynurenine + hydrogen peroxide = uncyclized xanthommatin + H2O
   note: This reaction is proposed to take place during biosynthesis of the eye pigment |FRAME: XANTHOMMATIN| in |FRAME: TAX-7227|. It has been observed in vitro using potassium ferricyanide as an oxidant, and may be catalyzed in vivo by |FRAME: EC-1.10.3.4| (isophenoxazine synthase), though this hypothesis has not been confirmed |CITS: [32574597]|.; natural substrates
   ids: MetaCyc RXN-22274
- no enzyme assigned: uncyclized xanthommatin + oxidized electron carrier = xanthommatin + ammonia + H+ + reduced two electron carrier
   note: natural substrates, generic
   ids: MetaCyc RXN-22275
- no enzyme assigned: xanthommatin + H+ = decarboxylated xanthommatin + CO2
   note: natural substrates
   ids: MetaCyc RXN-22278
Gene names in square brackets are Swiss-Prot proteins with that EC number.